MNXR206688: reaction in the MetaNetX namespace

Reaction: 1-O-octadecyl-sn-glycero-3-phosphocholine (MNXM1106897) + H2O (WATER) = 1-alkyl-sn-glycerol 3-phosphate(1-) (MNXM1563626) + choline (MNXM90)
Not balanced or not checked.
Compounds:
- 1-O-octadecyl-sn-glycero-3-phosphocholine (MNXM1106897; chebi:75216), C26H56NO6P, charge 0, SMILES CCCCCCCCCCCCCCCCCCOC[C@@H](O)COP(=O)([O-])OCC[N+](C)(C)C
- H2O (WATER; mnx:WATER), H2O, charge 0, SMILES [H]O[H]
- 1-alkyl-sn-glycerol 3-phosphate(1-) (MNXM1563626; vmhM:C03968), C3H6O6P*, charge -2, SMILES [*]OC[C@@H](O)COP(=O)([O-])[O-]
- choline (MNXM90; chebi:15354), C5H14NO, charge 1, SMILES C[N+](C)(C)CCO

The same reaction in each source database:
- VMH RE3378C: Water + 1-alkyl 2-lysoglycerol 3-phosphocholine => Choline + 1-alkyl-sn-glycerol 3-phosphate(1-)
